Axonogenesis enabled by tuba8l2 Drer
Organism: Danio rerio
Type: Gene Ontology causal activity model

Activities:
1. activity of tuba8l2 [mutant phenotype: PMID 38463699]
   is causally upstream of or within axonogenesis [mutant phenotype: PMID 38463699]
2. activity of tuba8l2 [mutant phenotype: PMID 38463699]
   is causally upstream of or within thigmotaxis [mutant phenotype: PMID 38463699]

Gene products: tuba8l2